Regulator: LTK
Type: protein
Organism: Homo sapiens
Identifier: P29376
Protein name: Leukocyte tyrosine kinase receptor

Targets:
- LTK up-regulates PIK3CG by binding. PMID 9223670
- LTK up-regulates CBL by phosphorylation. PMID 9223670
- LTK up-regulates IRS1 by phosphorylation. PMID 9223670
- LTK up-regulates SHC1 by phosphorylation. PMID 9223670
- LTK down-regulates the activity of PREB by phosphorylation at Tyr10. PMID 31227593